Caption: Proposed scheme of isoleucine biosynthesis in Thermoanaerobacter sp. strain X514 (using first-position-labeled pyruvate as the carbon source). 13C-labeled positions are marked with asterisks. The inactive pathway is marked by a dashed line.
Paper: Characterization of the Central Metabolic Pathways in Thermoanaerobacter sp. Strain X514 via Isotopomer-Assisted Metabolite Analysis  . Xueyang Feng, et al. Appl Environ Microbiol. 2009 Aug;75(15):5001-5008. PMC2725511, F3
Pathway figure: Proposed scheme of isoleucine biosynthesis in Thermoanaerobacter sp
